Glyoxylate/succinic semialdehyde reductase 1 (GLYR1, UniProt Q9LSV0)

Organism: Arabidopsis thaliana
EC: 1.1.1.79; 1.1.1.n11

Reactions catalysed
Succinic acid semialdehyde + NADPH + Hydrogen Ion => NADP + 4-Hydroxybutyric acid
Succinic acid semialdehyde + NADP <=> 4-Hydroxybutyric acid + NADPH

Function
Catalyzes the NADPH-dependent reduction of glyoxylate to glycolate as well as succinic semialdehyde (SSA) to gamma-hydroxybutyrate in vitro. May function in redox homeostasis and play a role in oxidative stress tolerance by detoxifying glyoxylate and SSA generated in glycolate metabolism and GABA metabolism, respectively.